# Abacavir Drug Metabolism Action Pathway (SMP0143474, PW145142)

Organism: Homo sapiens
Category: Metabolite Pathway / Drug Action

## Compounds and other labels in the diagram
Abacavir